Organisms with evidence: Rubus idaeus
Source: MetaCyc

Steps:
1. 3 H+ + (E)-4-coumaroyl-CoA + 3 malonyl-CoA => naringenin chalcone + 3 CO2 + 4 coenzyme A (EC 2.3.1.74)
   enzyme: naringenin chalcone synthase [Arabidopsis thaliana], encoded by CHS (At5g13930)
   enzyme: chalcone synthase, gene not recorded
   enzyme: malonyl-CoA:4-coumaroyl-CoA malonyltransferase (cyclizing) [Humulus lupulus], encoded by CHS (Q9FEY5)
   enzyme: malonyl-CoA:4-coumaroyl-CoA malonyltransferase (cyclizing) [Rubus idaeus], encoded by PKS1 (Q9AU11)
   enzyme: aromatic polyketide synthase [Rubus idaeus], encoded by PKS3 (Q9AU09)
   enzyme: chalcone synthase [Cannabis sativa], encoded by PKS (Q8RVK9)
   enzyme: naringenin-chalcone synthase [Petunia x hybrida], encoded by CHS-A (Q43040)
2. 2 H+ + (E)-4-coumaroyl-CoA + 3 malonyl-CoA => p-coumaroyltriacetic acid lactone + 4 coenzyme A + 3 CO2 (EC 2.3.1.-)
   enzyme: p-coumaroyltriacetic acid lactone synthase [Rubus idaeus], encoded by PKS1 (Q9AU11)

Genes (5): CHS, PKS1, PKS3, PKS, CHS-A

Pathway name: aromatic polyketides biosynthesis

Identifier: PWY-6316
Pathway class: Polyketide Biosynthesis
Expected taxonomic range: Rubus
Expected taxonomic range: Rubus
References: PMID 12226219, 12620364, 10835233, 11437245, 18068110

Summary:
The flavors of raspberry Rubus idaeus are targets for biotechnological engineering projects. The p-coumaroyltriacetate, p-coumaroyltriacetic acid lactone, 4-hydroxybenzalacetone and 4-hydroxyphenylbutan-2-one (raspberry ketone) are some of the aromatic compounds of raspberry that have been studied extensively [PMID 10835233]. Several kinds of polyketide synthases have been identified in Rubus including, chalcone synthase (CHS), benzalactone synthase (BAS) and stilbene synthase (STS) [PMID 12226219]. The enzymes have been purified and characterized [PMID 11437245], [PMID 18068110]. The PKS enzymes from Rubus belong to a family of 11 genes which fall into a cluster, suggestive of a recent duplication event. The spatial differences in gene expression of these polyketide synthases showed that variation was based on developmental regulation rather than any evolution in the structural genes themselves [PMID 12620364].
